TCF23 (transcription factor 23)
Homo sapiens, CollecTRI

Content: signed transcription factor to target gene interactions collected from curated and text-mined resources

Repressed targets (2):
- MYOD1 (myogenic differentiation 1): GOA; PMID 10652346
- TCF3 (transcription factor 3): GOA; PMID 10652346
